MNXR154809: L aspartate semialdehyde dehydrogenase NADP

Reaction: L-aspartate + 2 H(+) + NADPH = L-aspartate 4-semialdehyde + NADP(+) + H2O
Mass and charge balanced.
Compounds:
- L-aspartate (MNXM1364497; chebi:29991), C4H6NO4, charge -1, SMILES [NH3+][C@@H](CC(=O)[O-])C(=O)[O-]
- H(+) (MNXM1; mnx:PROTON), H, charge 1, SMILES [H+]
- NADPH (MNXM738702; chebi:57783), C21H26N7O17P3, charge -4, SMILES NC(=O)C1=CN([C@@H]2O[C@H](COP(=O)([O-])OP(=O)([O-])OC[C@H]3O[C@@H](N4C=NC5=C4N=CN=C5N)[C@H](OP(=O)([O-])[O-])[C@@H]3O)[C@@H](O)[C@H]2O)C=CC1
- L-aspartate 4-semialdehyde (MNXM361; chebi:537519), C4H7NO3, charge 0, SMILES [NH3+][C@@H](CC=O)C(=O)[O-]
- NADP(+) (MNXM5; chebi:58349), C21H25N7O17P3, charge -3, SMILES NC(=O)C1=CC=C[N+]([C@@H]2O[C@H](COP(=O)([O-])OP(=O)([O-])OC[C@H]3O[C@@H](N4C=NC5=C4N=CN=C5N)[C@H](OP(=O)([O-])[O-])[C@@H]3O)[C@@H](O)[C@H]2O)=C1
- H2O (WATER; mnx:WATER), H2O, charge 0, SMILES [H]O[H]

The same reaction in each source database:
- BiGG ASPSALy (L aspartate semialdehyde dehydrogenase NADP): L-Aspartate + 2 H+ + Nicotinamide adenine dinucleotide phosphate - reduced = L-Aspartate 4-semialdehyde + H2O H2O + Nicotinamide adenine dinucleotide phosphate
